MNXR116682: 5-methoxyindoleacetaldehyde dehydrogenase

Reaction: a reduced two electron carrier (MNXM36) + 5-methoxyindole-3-acetic acid (MNXM38195) = 5-methoxyindoleacetaldehyde (MNXM8174) + Acceptor (MNXM8975) + H2O (WATER)
Not balanced or not checked.

The same reaction in each source database:
- MetaCyc RXN-11068 (5-methoxyindoleacetaldehyde dehydrogenase): 5-methoxyindoleacetaldehyde + an oxidized electron carrier + H2O => 5-methoxyindole acetate + a reduced two electron carrier + H+
- ModelSEED rxn21369 (5-methoxyindoleacetaldehyde dehydrogenase; RXN-11068.c): H2O + Acceptor + 5-methoxyindoleacetaldehyde = 5-Methoxyindoleacetate + Donor-H2
